transmembrane protein 242
KEGG ortholog K28857
Symbol: TMEM242

[Genes in model organisms]
  Homo sapiens (human): TMEM242
  Drosophila melanogaster (fruit fly): CG11699
  Rattus norvegicus (rat): Tmem242
